EC 2.6.1.30: pyridoxamine--pyruvate transaminase

Reaction catalysed:
- pyridoxamine + pyruvate = pyridoxal + L-alanine
Other names: Pyridoxamine--pyruvate aminotransferase; Pyridoxamine-pyruvic transaminase
Class: Transferases (EC 2.-.-.-) > Transferring nitrogenous groups (EC 2.6.-.-) > Transaminases (EC 2.6.1.-)
Rhea reactions: pyridoxamine + pyruvate = pyridoxal + L-alanine (RHEA:12841)
Cofactors recorded on its proteins: pyridoxal 5'-phosphate (1)

Swiss-Prot proteins (1 in 1 organisms):
- Mesorhizobium japonicum (strain LMG 29417 / CECT 9101 / MAFF 303099) (Mesorhizobium loti (strain MAFF 303099)): ppaT (Q988B8)
